M1: Aminopeptidase N
Organism: Homo sapiens
Source: scConnect, family

Members (12):
- ANPEP, AOPEP, ENPEP, ERAP1, ERAP2, LNPEP, LTA4H, LVRN, NPEPPS, RNPEP, RNPEPL1, TRHDE